Type: protein
Organism: Homo sapiens

Targets:
[this protein] up-regulates [this protein] by phosphorylation at Ser142. PMID 20682768
[this protein] up-regulates the activity of PTPN1 by phosphorylation at Ser50, Ser243, Ser242. PMID 10480872
[this protein] up-regulates the activity of SRSF1 by phosphorylation. PMID 8617202
[this protein] down-regulates the activity of PPARGC1A by phosphorylation. PMID 20074525

Regulator: CLK2
Identifier: P49760
Protein name: Dual specificity protein kinase CLK2